MNXR204633: reaction in the MetaNetX namespace

Reaction: PMF [side 1] + Donepezil Metabolite M13 [side 1] = PMF [side 2] + Donepezil Metabolite M13 [side 2]
Mass and charge balanced. Transport between compartments.

The same reaction in each source database:
- VMH DNPZ_M13t2: h [extracellular] + Donepezil Metabolite M13 [extracellular] => h [cytosol] + Donepezil Metabolite M13 [cytosol]
- VMH DNPZ_M13t2pp: h [periplasm] + Donepezil Metabolite M13 [periplasm] => h [cytosol] + Donepezil Metabolite M13 [cytosol]
